Fgf23
Organism: Mus musculus
Protein name: Fibroblast growth factor 23

Receptors in cell-cell communication lists:
Fgfr1 (Fibroblast growth factor receptor 1): listed by Baccin 2020, Cain 2020, CellChatDB v2, CellTalkDB, ConnectomeDB2025, LIANA mouse consensus, NicheNet v1, OmniPath ligrecextra, Skelly 2018, Yuzwa 2016; FGF signalling; secreted signaling; inferred from the human pair; stimulation; GrowthFactor; secreted ligand; curators' verdict: not expressed; PMID 4393358, 23403721, 16081635, 16597617, 19966287, 25772309, 22393163, 27879395, 29342138, 37286607
Fgfr3 (Fibroblast growth factor receptor 3): listed by Baccin 2020, Cain 2020, CellChatDB v2, CellTalkDB, ConnectomeDB2025, LIANA mouse consensus, NicheNet v1, Skelly 2018; FGF signalling; secreted signaling; predicted; GrowthFactor; secreted ligand; curators' verdict: not expressed; PMID 4393358, 16597617, 12032146, 16081635
Fgfr4 (Fibroblast growth factor receptor 4): listed by Baccin 2020, Cain 2020, CellChatDB v2, CellTalkDB, ConnectomeDB2025, LIANA mouse consensus, NicheNet v1, Skelly 2018; FGF signalling; secreted signaling; inferred from the human pair; GrowthFactor; secreted ligand; curators' verdict: not expressed; PMID 4393358, 17623664, 16597617, 16081635
Fgfr2 (Fibroblast growth factor receptor 2): listed by Baccin 2020, Cain 2020, CellTalkDB, ConnectomeDB2025, LIANA mouse consensus, NicheNet v1, Skelly 2018; inferred from the human pair; GrowthFactor; secreted ligand; curators' verdict: not expressed; PMID 16597617, 16081635
Phex (Phosphate-regulating neutral endopeptidase PHEX): listed by Baccin 2020, Cain 2020, LIANA mouse consensus, OmniPath ligrecextra, Skelly 2018; inhibition; GrowthFactor; secreted ligand; curators' verdict: not expressed; PMID 11409890
Kl (Klotho): listed by CellTalkDB, ConnectomeDB2025; inferred from the human pair; PMID 30451736, 30605400
A0A0J9YUX1: listed by OmniPath ligrecextra; stimulation; PMID 25772309, 12032146, 16597617, 37286607
A0A0R4IZY3: listed by OmniPath ligrecextra; stimulation; PMID 25772309, 16081635, 16597617, 37286607
E9QK53: listed by OmniPath ligrecextra; stimulation; PMID 16081635, 12032146, 16597617
Pik3cb (Phosphatidylinositol 4,5-bisphosphate 3-kinase catalytic subunit beta isoform): listed by NicheNet v1; predicted